Curated chemical-gene interactions, Comparative Toxicogenomics Database
Organism: Mustela putorius furo

The compound results in decreased expression of protein:
- CCND1, MYC (PMID 17651958)

The compound results in decreased expression of mRNA:
- CCND1 (PMID 17651958)

Interactions in context:
- [the compound co-treated with alpha-Tocopherol co-treated with Ascorbic Acid] inhibits the reaction [4-(N-methyl-N-nitrosamino)-1-(3-pyridyl)-1-butanone results in increased expression of BAX protein] (PMID 16401635)
- Benzo(a)pyrene inhibits the reaction [the compound results in decreased expression of CCND1 protein] (PMID 17651958)
- the compound inhibits the reaction [Benzo(a)pyrene results in increased expression of JUN protein] (PMID 17651958)
- [the compound co-treated with alpha-Tocopherol co-treated with Ascorbic Acid] inhibits the reaction [4-(N-methyl-N-nitrosamino)-1-(3-pyridyl)-1-butanone results in increased phosphorylation of MAPK1 protein] (PMID 16401635)
- [the compound co-treated with alpha-Tocopherol co-treated with Ascorbic Acid] inhibits the reaction [4-(N-methyl-N-nitrosamino)-1-(3-pyridyl)-1-butanone results in increased phosphorylation of MAPK3 protein] (PMID 16401635)
- [the compound co-treated with alpha-Tocopherol co-treated with Ascorbic Acid] inhibits the reaction [4-(N-methyl-N-nitrosamino)-1-(3-pyridyl)-1-butanone results in increased phosphorylation of MAPK8 protein] (PMID 16401635)
- [the compound co-treated with alpha-Tocopherol co-treated with Ascorbic Acid] inhibits the reaction [4-(N-methyl-N-nitrosamino)-1-(3-pyridyl)-1-butanone results in increased phosphorylation of PCNA protein] (PMID 16401635)
- [the compound co-treated with alpha-Tocopherol co-treated with Ascorbic Acid] inhibits the reaction [4-(N-methyl-N-nitrosamino)-1-(3-pyridyl)-1-butanone results in increased expression of TP53 protein] (PMID 16401635)
- [the compound co-treated with alpha-Tocopherol co-treated with Ascorbic Acid] inhibits the reaction [4-(N-methyl-N-nitrosamino)-1-(3-pyridyl)-1-butanone results in increased phosphorylation of TP53 protein] (PMID 16401635)

Compound: beta Carotene (MeSH D019207)
